Lrpprc (MGI:MGI:1919666)
GO-CAM causal activity model. Organism: Mus musculus.

Annotated activities:
- Lrpprc has RNA binding [direct assay: PMID 21880015]
- Lrpprc acts causally upstream of or within negative regulation of mitochondrial RNA catabolic process [genetic interaction, mutant phenotype: PMID 21880015, PMID 22045337]
- Lrpprc acts causally upstream of or within regulation of mitochondrial translation [mutant phenotype: PMID 22045337]
- Lrpprc has single-stranded DNA binding [direct assay: PMID 12071956]
Other statements:
- Lrpprc (located in cytoplasm) [direct assay: PMID 12071956]
- Lrpprc (located in mitochondrion (part of brain)) [high throughput direct assay: PMID 14651853]
- Lrpprc (located in mitochondrion (part of cardiac muscle cell)) [direct assay: PMID 22045337]
- Lrpprc (located in mitochondrion (part of heart)) [high throughput direct assay: PMID 14651853]
- Lrpprc (located in mitochondrion (part of liver)) [direct assay: PMID 22045337]
- Lrpprc (located in mitochondrion (part of liver)) [high throughput direct assay: PMID 14651853]
- Lrpprc (located in mitochondrion (part of metanephros)) [high throughput direct assay: PMID 14651853]
- Lrpprc (located in mitochondrion) [high throughput direct assay: PMID 18614015]
- Lrpprc (located in nucleus) [direct assay: PMID 12071956]
- Lrpprc (part of ribonucleoprotein complex (part of liver)) [direct assay: PMID 22045337]